RPD3 regulon
Saccharomyces cerevisiae S288c, YEASTRACT+

Systematic name: YNL330C
Product: histone deacetylase RPD3
Targets: 98 genes: 0 with DNA binding evidence, 98 with expression evidence, 0 with both
Sign: positive means that the factor raises the gene's expression

Microarray analysis - WT vs TF Deletion (indirect evidence; Reimand 2010, PMID 20385592). Strain BY4741; S288C; R1158. Condition: Standard YPD conditions Dataset ewxtracted from The Longhorn Array Database (LAD). Transcription factor gene deletion. Genes positively regulated (50):
HMLALPHA1, LEU2, MATALPHA1, NUR1, YDR401W, PPM1, URA3, CSS2, SAP4, MF(ALPHA)2, CBF2, RTS3, RNR4, MAL13, NEM1, TDA11, CSS1, YIR016W, IMA4, YAK1, YJL135W, AIM23, SAG1, BAT2, STE3,
YKL177W, PTR2, AFB1, YLR041W, YLR302C, MET17, YLR339C, YLR416C, NSE5, IOC4, ISF1, COS1, PRM1, RRG9, LAP2, AGA1, YNR071C, MCH4, YOR019W, MCH5, MEK1, MF(ALPHA)1, OSH1, YAR062W, TIP1

Microarray analysis - WT vs TF Deletion (indirect evidence; Reimand 2010, PMID 20385592). Strain BY4741; S288C; R1158. Condition: Standard YPD conditions Dataset ewxtracted from The Longhorn Array Database (LAD). Transcription factor gene deletion. Genes negatively regulated (48):
RPL35B, RXT3, YDR199W, UTP6, MFA1, FDC1, TIM9, ALD5, SNZ3, STE2, ATG18, YGL214W, AGA2, LEU1, NOP10, BAT1, EMC5, BAR1, SWE1, YJL015C, URA1, STE6, OAC1, DCN1, GAS2,
DIC1, YLR349W, YLR358C, URA4, YMR173W-A, YMR253C, SNZ2, MRX7, YNL146W, SRV2, RIB4, MDH2, YOR008C-A, YOR225W, ISU2, YOR268C, LEA1, ATP20, YPR077C, GDH3, SCS22, HOI1, YBR053C
